Organism: Halobacterium salinarum (strain ATCC 700922 / JCM 11081 / NRC-1) (Halobacterium halobium)

Sub-pathway: N-formimidoyl-L-glutamate from L-histidine
Step 1 of 3: Probable histidine ammonia-lyase, gene hutH (VNG_1212G), UniProt Q9HQD5, EC 4.3.1.3
  L-histidine = trans-urocanate + NH4(+) [RHEA:21232]
  Location: Cytoplasm
  Evidence for the pathway: by sequence model
Step 2 of 3: Probable urocanate hydratase, gene hutU (VNG_1208G), UniProt Q9HQD8, EC 4.2.1.49
  4-imidazolone-5-propanoate = trans-urocanate + H2O [RHEA:13101]
  Cofactors: NAD(+)
  Location: Cytoplasm
  Function: Catalyzes the conversion of urocanate to 4-imidazolone-5-propionate.
  Evidence for the pathway: by sequence model
Step 3 of 3: Imidazolonepropionase, gene hutI (VNG_1211G), UniProt Q9HQD6, EC 3.5.2.7
  4-imidazolone-5-propanoate + H2O = N-formimidoyl-L-glutamate [RHEA:23660]
  Cofactors: Zn(2+), Fe(3+)
  Location: Cytoplasm
  Function: Catalyzes the hydrolytic cleavage of the carbon-nitrogen bond in imidazolone-5-propanoate to yield N-formimidoyl-L-glutamate. It is the third step in the universal histidine degradation pathway.
  Evidence for the pathway: by sequence model

Sub-pathway: L-glutamate from N-formimidoyl-L-glutamate (hydrolase route)
Step 1 of 1: Formimidoylglutamase, gene hutG (VNG_1209G), UniProt Q9HQD7, EC 3.5.3.8
  N-formimidoyl-L-glutamate + H2O = formamide + L-glutamate [RHEA:22492]
  Cofactors: Mn(2+)
  Function: Catalyzes the conversion of N-formimidoyl-L-glutamate to L-glutamate and formamide.
  Evidence for the pathway: by sequence model

Pathway: L-histidine degradation into L-glutamate (amino-acid degradation) in Halobacterium salinarum (strain ATCC 700922 / JCM 11081 / NRC-1) (Halobacterium halobium).
